Organism: Homo sapiens

Receptors in cell-cell communication lists:
- PTPRS (Receptor-type tyrosine-protein phosphatase S): listed by CellChatDB v2, CellPhoneDB v5, ConnectomeDB2025, LIANA consensus, NicheNet v2, OmniPath ligrecextra, connectomeDB2020; SLITRK signalling; secreted signaling; Signaling by SLIT and NTRK-like protein; ligand-receptor; plasma membrane ligand; inferred from the human pair; PMID 30648269, 30822649, 29100073, 34966732, 29934346
- PTPRD (Receptor-type tyrosine-protein phosphatase delta): listed by NicheNet v2

Ligand: SLITRK6
Protein name: SLIT and NTRK-like protein 6